Clorgyline
KEGG compound C11685

Properties
  Formula: C13H15Cl2NO
  Exact mass: 271.0531
  Mol weight: 272.17

Comment
  Same as: D03248

Cross-references
  CAS: 17780-72-2
  PubChem: 13850
  ChEBI: 3763
  PDB-CCD: MLG[PDBj]
  NIKKAJI: J10.191E
